Pathway figure: Mast Cells Mediate Inflammatory Injury and Aggravate Neurological Impairment in Experimental Subarachnoid Hemorrhage Through Microglial PAR-2 Pathway
Paper: Mast Cells Mediate Inflammatory Injury and Aggravate Neurological Impairment in Experimental Subarachnoid Hemorrhage Through Microglial PAR-2 Pathway. Bing Qin, et al. Front Cell Neurosci. 2021;15:710481. PMC8503547, F8
Possible Homo sapiens genes, matched automatically to the figure's text: SPACA9, SPG21, TPSAB1, TPSB2, TPSD1, TPSG1, CMA1, F2RL1, NR1I2, SLC52A1, TNF, IL6, IL1B

Caption: Schematic diagram of MCs in the pathological process following SAH. MCs are rapidly activated and degranulation in response to SAH. Subsequently, MCs-derived tryptase binds to PAR-2 on microglia, resulting in microglial activation and ultimately mediate inflammatory damage.
